Fatty acid biosynthesis in Chlamydia trachomatis serovar A (strain ATCC VR-571B / DSM 19440 / HAR-13)

Class: Lipid metabolism

Member: Acyl carrier protein, gene acpP (CTA_0258), UniProt Q3KMC6
  Location: Cytoplasm
  Function: Carrier of the growing fatty acid chain in fatty acid biosynthesis.
  Evidence for the pathway: by sequence model
Member: Beta-ketoacyl-[acyl-carrier-protein] synthase III, gene fabH (CTA_0261), UniProt Q3KMC3, EC 2.3.1.180
  malonyl-[ACP] + acetyl-CoA + H(+) = 3-oxobutanoyl-[ACP] + CO2 + CoA [RHEA:12080]
  Location: Cytoplasm
  Evidence for the pathway: by sequence model
